BioModels MODEL2463576061: Oda2005_EGFR (part 2 of 3)

Publication: PMID 16729045

6. re6 (transport): Grb2 [default] => Grb2_br_@EGFR._br_Y1068/1086P
   catalyst: Complex(ErbB1_br_ligand/active_br_EGFR) (phosphorylated, phosphorylated, phosphorylated, phosphorylated, phosphorylated, phosphorylated) [default]
   active EGFR: PMID: 12006650 PMID: 11084343 PMID: 7518560 PMID: 7527043
7. re7 (heterodimer association): SOS1 + Grb2 [default] => Complex(Grb2/SOS1)
   PMID: 8479541 PMID: 12006650
8. re8 (transport): Complex(Grb2/SOS1) => Complex(Grb2_br_@EGFR._br_Y1068/1086P/active_br_SOS1)
   catalyst: Complex(ErbB1_br_ligand/active_br_EGFR) (phosphorylated, phosphorylated, phosphorylated, phosphorylated, phosphorylated, phosphorylated) [default]
   active EGFR: PMID: 8479540 PMID: 12006650 PMID: 11084343
9. re9 (heterodimer association): Eps8 + SOS1 + Abi1/E3b1 => Complex(Abi1/E3b1/Eps8/active_br_SOS1)
   catalyst: Complex(PI3K(p85)_br_@GTP-Ras/active_br_PI3K(p110))
   active PI3K: PMID: 11395417 PMID: 12515821 binding: PMID: 12127568 PMID: 10499589
10. re10 (transport): SHP1 => SHP1_br_@EGFR._br_Y1173P
   catalyst: Complex(ErbB1_br_ligand/active_br_EGFR) (phosphorylated, phosphorylated, phosphorylated, phosphorylated, phosphorylated, phosphorylated) [default]
   active EGFR: PMID: 9733788
11. re11 (transport): SHP2 => SHP2_br_@EGFR.
   catalyst: Complex(ErbB1_br_ligand/active_br_EGFR) (phosphorylated, phosphorylated, phosphorylated, phosphorylated, phosphorylated, phosphorylated) [default]
   active EGFR: PMID: 14560030
12. re12: Eps8 => Eps8_br_@EGFR. (phosphorylated)
   catalyst: Complex(ErbB1_br_ligand/active_br_EGFR) (phosphorylated, phosphorylated, phosphorylated, phosphorylated, phosphorylated, phosphorylated) [default]
   active EGFR: PMID: 12127568 PMID: 7532293
13. re13 (transport): Vav2 => Vav2_br_@EGFR.
   catalysts: Complex(ErbB1_br_ligand/active_br_EGFR) (phosphorylated, phosphorylated, phosphorylated, phosphorylated, phosphorylated, phosphorylated) [default], Complex(PI3K(p85)_br_@GTP-Ras/active_br_PI3K(p110))
   active EGFR: PMID: 12454019 active PI3K: PMID: 12454019 PMID: 11395417 PMID: 8939609 PMID: 9438848
14. re14 (transport): RasGAP => RasGAP_br_@EGFR.
   catalyst: Complex(ErbB1_br_ligand/active_br_EGFR) (phosphorylated, phosphorylated, phosphorylated, phosphorylated, phosphorylated, phosphorylated) [default]
   active EGFR: PMID: 14560030
15. re15: Gab1 => Gab1_br_@EGFR. (phosphorylated, phosphorylated, phosphorylated)
   catalyst: Complex(ErbB1_br_ligand/active_br_EGFR) (phosphorylated, phosphorylated, phosphorylated, phosphorylated, phosphorylated, phosphorylated) [default]
   active EGFR: PMID: 10648629
16. re17 (heterodimer association): Grb2_br_@EGFR._br_Y1068/1086P + Gab1 => Complex(Grb2_br_@EGFR._br_Y1068/1086P/Gab1) (phosphorylated, phosphorylated, phosphorylated)
   catalyst: Complex(ErbB1_br_ligand/active_br_EGFR) (phosphorylated, phosphorylated, phosphorylated, phosphorylated, phosphorylated, phosphorylated) [default]
17. re18: Gab1_br_@EGFR. (phosphorylated, phosphorylated, phosphorylated) => Gab1
   catalyst: SHP2_br_@EGFR.
   SHP2@EGFR: PMID: 12024020 PMID: 15550174
18. re19 (dissociation): Complex(Grb2_br_@EGFR._br_Y1068/1086P/Gab1) (phosphorylated, phosphorylated, phosphorylated) => Grb2_br_@EGFR._br_Y1068/1086P + Gab1
   catalyst: SHP2_br_@EGFR.
   SHP2@EGFR: PMID: 12024020 PMID: 15550174
19. re20 (heterodimer association): PI3K(p85) [default] + PI3K(p110) => Complex(PI3K(p110)/PI3K(p85))
20. re21: Complex(PI3K(p110)/PI3K(p85)) => Complex(PI3K(p85)_br_@Gab1._br_Y446/472/589P/active_br_PI3K(p110))
   catalysts: Gab1_br_@EGFR. (phosphorylated, phosphorylated, phosphorylated), Complex(Grb2_br_@EGFR._br_Y1068/1086P/Gab1) (phosphorylated, phosphorylated, phosphorylated)
21. re22 (heterodimer association): Complex(Grb2/SOS1) + Shc_br_@EGFR._br_Y1148/1173P (phosphorylated) => Complex(Shc_br_@EGFR._br_Y1148/1173P/Grb2/active_br_SOS1) (phosphorylated)
   PMID: 12006650 PMID: 9544989 PMID: 7527043
22. re23: PLC_gamma => PLC_gamma__br_@EGFR._br_Y992/1173P (phosphorylated, phosphorylated, phosphorylated, phosphorylated)
   catalyst: Complex(ErbB1_br_ligand/active_br_EGFR) (phosphorylated, phosphorylated, phosphorylated, phosphorylated, phosphorylated, phosphorylated) [default]
   active EGFR: PMID: 10473558 PMID: 1537335 PMID: 1689310 PMID: 1700866
23. re25 (heterodimer association): Grb2_br_@EGFR._br_Y1068/1086P + Pyk2 => Complex(Grb2_br_@EGFR._br_Y1068/1086P/Pyk2)
   PMID: 8695788 PMID: 10704819
24. re26: Complex(Grb2_br_@EGFR._br_Y1068/1086P/Pyk2) => Complex(Grb2_br_@EGFR._br_Y1068/1086P/active_br_Pyk2) (phosphorylated)
   catalyst: Complex(Grb2_br_@EGFR._br_Y1068/1086P/Pyk2)
   autophosphorylation: PMID: 14963038 PMID: 10704819
25. re27: Pyk2 => active_br_Pyk2 (phosphorylated)
   catalysts: Pyk2, cyt._br_Ca_super_2+
   Galpha 13: PMID: 10821841 PMID: 8849729 GPCR: PMID: 10704819 PMID: 11252954 autophosphorylation: PMID: 14963038 PMID: 10704819 cyt.Ca: PMID: 10704819 PMID: 11252954
26. re28: c-Src => active c-Src_br_@Pyk2.Y402P
   catalysts: active_br_Pyk2 (phosphorylated), Complex(Grb2_br_@EGFR._br_Y1068/1086P/active_br_Pyk2) (phosphorylated)
   active Pyk2: PMID: 8849729 PMID: 10704819
27. re32: c-Src => active_br_c-Src_br_@Shc.Y317 (phosphorylated, don't care)
   catalysts: Shc_br_@EGFR._br_Y1148/1173P (phosphorylated), c-Src
28. re33: Complex(ErbB1_br_ligand/active_br_EGFR) (phosphorylated, phosphorylated, phosphorylated, phosphorylated, phosphorylated, phosphorylated) [default] => Complex(ErbB1_br_ligand/active_br_EGFR) (phosphorylated, phosphorylated, phosphorylated, phosphorylated, phosphorylated, phosphorylated, phosphorylated, phosphorylated, phosphorylated, phosphorylated) [default]
   catalyst: active_br_c-Src_br_@Shc.Y317 (phosphorylated, don't care)
   inhibitor: KDI1
29. re34 (heterodimer association): Grb2_br_@EGFR._br_Y1068/1086P + PAK1 => Complex(Grb2_br_@EGFR._br_Y1068/1086P/PAK1)
   PMID: 12522133
30. re35: Complex(GDP/Ras) + GTP => Complex(GTP/Ras) + GDP
   catalysts: Complex(Shc_br_@EGFR._br_Y1148/1173P/Grb2/active_br_SOS1) (phosphorylated), Complex(Grb2_br_@EGFR._br_Y1068/1086P/active_br_SOS1), Complex(Grb2_br_@early end.EGFR_br_Y1068/1086P/active_br_SOS1)
   active SOS: PMID: 12006650 PMID: 8479541 PMID: 10740269 GDP-GTP exchange: PMID: 12006650 PMID: 10740269
31. re36: Complex(GTP/Ras) => Complex(GDP/Ras) + Pi
   catalysts: Complex(GTP/Ras), RasGAP_br_@EGFR.
32. re37: Complex(GDP/Rab5a) + GTP => Complex(GTP/Rab5a) + GDP
   catalyst: active_br_Rin1@GTP-Ras
   active Rin1@GTP+Ras: PMID: 11703925 GDP-GTP exchange: PMID: 11703925
33. re38: Complex(GTP/Rab5a) => Complex(GDP/Rab5a) + Pi
   catalysts: Complex(GTP/Rab5a), Complex(Eps8_br_@EGFR./active_br_RN-tre) (phosphorylated)
   active RN-tre: PMID: 11099046
34. re39: Rin1 => active_br_Rin1@GTP-Ras
   catalyst: Complex(GTP/Ras)
   GTP+Ras: PMID: 11703925 PMID: 9144171 PMID: 8987396
35. re40 (heterodimer association): RN-tre + Eps8_br_@EGFR. (phosphorylated) => Complex(Eps8_br_@EGFR./active_br_RN-tre) (phosphorylated)
   PMID: 11099046
36. re43: Complex(GDP/Rac/Cdc42) + GTP => Complex(Cdc42/Rac/GTP) + GDP
   catalysts: Vav2_br_@EGFR., Complex(Abi1/E3b1/Eps8/active_br_SOS1)
37. re44: Complex(Cdc42/Rac/GTP) => Complex(GDP/Rac/Cdc42) + Pi
   catalysts: Complex(Cdc42/Rac/GTP), pl.m._beta_ 2-chimaerin
   hydrolysis: PMID: 14663478 beta2-chimaerin (RacGAP): PMID: 1903516 PMID: 8496137 PMID: 11278894
38. re45 (transport): Complex(ErbB1_br_ligand/active_br_EGFR) (phosphorylated, phosphorylated, phosphorylated, phosphorylated, phosphorylated, phosphorylated) [default] => Complex(ErbB1_br_ligand/early end._br_EGFR) (phosphorylated, phosphorylated, phosphorylated, phosphorylated, phosphorylated, phosphorylated)
   catalyst: Complex(GTP/Rab5a)
   GTP+Rab5a: PMID: 11703925 PMID: 11062256
39. re46 (dissociation): Complex(ErbB1_br_ligand/early end._br_EGFR) (phosphorylated, phosphorylated, phosphorylated, phosphorylated, phosphorylated, phosphorylated) => ErbB1_br_ligand [early_br_endsome] + early end._br_EGFR (phosphorylated, phosphorylated, phosphorylated, phosphorylated, phosphorylated, phosphorylated) [early_br_endsome]
40. re47: ErbB1_br_ligand [early_br_endsome] => a152_degraded
41. re48: early end._br_EGFR (phosphorylated, phosphorylated, phosphorylated, phosphorylated, phosphorylated, phosphorylated) [early_br_endsome] => early end._br_EGFR (phosphorylated, phosphorylated, phosphorylated, phosphorylated, phosphorylated, phosphorylated, phosphorylated) [early_br_endsome]
   catalyst: active_br_PKC
   active PKC: PMID: 10816576
42. re49 (unknown transition): early end._br_EGFR (phosphorylated, phosphorylated, phosphorylated, phosphorylated, phosphorylated, phosphorylated, phosphorylated) [early_br_endsome] => recyc.end._br_EGFR (phosphorylated, phosphorylated, phosphorylated, phosphorylated, phosphorylated, phosphorylated, phosphorylated)
   PMID: 10816576
43. re50 (transport): recyc.end._br_EGFR (phosphorylated, phosphorylated, phosphorylated, phosphorylated, phosphorylated, phosphorylated, phosphorylated) => EGFR
   possible catalysts: SHP2_br_@EGFR., SHP1_br_@EGFR._br_Y1173P
44. re51 (transport): Complex(Grb2/SOS1) => Complex(Grb2_br_@early end.EGFR_br_Y1068/1086P/active_br_SOS1)
   catalyst: early end._br_EGFR (phosphorylated, phosphorylated, phosphorylated, phosphorylated, phosphorylated, phosphorylated) [early_br_endsome]
   early end. EGFR: PMID: 12006650
45. re53 (transport): Grb2 [default] => Grb2_br_@early end.EGFR_br_Y1068/1086P
   catalyst: early end._br_EGFR (phosphorylated, phosphorylated, phosphorylated, phosphorylated, phosphorylated, phosphorylated) [early_br_endsome]
   early end.EGFR: PMID: 12006650 PMID: 11084343
46. re54 (heterodimer association): Grb2_br_@early end.EGFR_br_Y1068/1086P + c-Cbl => Complex(Grb2_br_@early end.EGFR_br_Y1068/1086P/c-Cbl_br_@EGFR.Y1045P) [early_br_endsome]
   catalyst: early end._br_EGFR (phosphorylated, phosphorylated, phosphorylated, phosphorylated, phosphorylated, phosphorylated) [early_br_endsome]
   early end.EGFR: PMID: 15210722 c-Cbl: PMID: 10635327
47. re55: Complex(Grb2_br_@early end.EGFR_br_Y1068/1086P/c-Cbl_br_@EGFR.Y1045P) [early_br_endsome] => Complex(Grb2_br_@early end.EGFR_br_Y1068/1086P/c-Cbl_br_@EGFR.Y1045P) (phosphorylated) [early_br_endsome]
   catalyst: active_br_c-Src [default]
   active c-Src: PMID: 12456688 PMID: 15210722 PMID: 11448952 PMID: 11994282
48. re56: active_br_c-Src [default] => active_br_c-Src (ubiquitinated) [default]
   catalyst: Complex(Grb2_br_@early end.EGFR_br_Y1068/1086P/c-Cbl_br_@EGFR.Y1045P) (phosphorylated) [early_br_endsome]
49. re58: active_br_c-Src (ubiquitinated) [default] => a178_degraded
   PMID: 12456688 PMID: 11448952
50. re61 (transport): early end._br_EGFR (phosphorylated, phosphorylated, phosphorylated, phosphorylated, phosphorylated, phosphorylated) [early_br_endsome] => late end._br_EGFR (ubiquitinated, phosphorylated, phosphorylated, phosphorylated, phosphorylated, phosphorylated, phosphorylated)
   catalysts: Complex(Grb2_br_@early end.EGFR_br_Y1068/1086P/c-Cbl_br_@EGFR.Y1045P) (phosphorylated) [early_br_endsome], Ubc-H7
51. re62 (transport): late end._br_EGFR (ubiquitinated, phosphorylated, phosphorylated, phosphorylated, phosphorylated, phosphorylated, phosphorylated) => lyso._br_EGFR (ubiquitinated, phosphorylated, phosphorylated, phosphorylated, phosphorylated, phosphorylated, phosphorylated)
   PMID: 11448952 PMID: 15210722
52. re63: lyso._br_EGFR (ubiquitinated, phosphorylated, phosphorylated, phosphorylated, phosphorylated, phosphorylated, phosphorylated) => a184_degraded
   PMID: 11448952 PMID: 15210722
53. re64 (transport): SPRY2 => pl.m.SPRY2
   possible catalyst: early end._br_EGFR (phosphorylated, phosphorylated, phosphorylated, phosphorylated, phosphorylated, phosphorylated) [early_br_endsome]
   early end. EGFR: PMID: 10887178
54. re65 (heterodimer association): c-Cbl + pl.m.SPRY2 => Complex(c-Cbl/pl.m.SPRY2)
   PMID: 11053437
55. re67 (transport): Complex(Grb2_br_@EGFR._br_Y1068/1086P/PAK1) => Complex(Grb2_br_@EGFR._br_Y1068/1086P/PAK1_br_@GTP-Rac_br_or Cdc42) [default]
   catalyst: Complex(Cdc42/Rac/GTP)
   GTP+Rac+Cdc42: PMID: 11950587 PMID: 10551809 PMID: 10559936 PMID: 12522133 PMID: 8107774
56. re68: Complex(Grb2_br_@EGFR._br_Y1068/1086P/PAK1_br_@GTP-Rac_br_or Cdc42) [default] => Complex(Grb2_br_@EGFR._br_Y1068/1086P/PAK1_br_@GTP-Rac_br_or Cdc42) (phosphorylated) [default]
   catalyst: Complex(Grb2_br_@EGFR._br_Y1068/1086P/PAK1_br_@GTP-Rac_br_or Cdc42) [default]
   autophosphorylation: PMID: 11950587 PMID: 10551809
57. re69: LIMK1 => active_br_LIMK1 (phosphorylated)
   catalyst: Complex(Grb2_br_@EGFR._br_Y1068/1086P/PAK1_br_@GTP-Rac_br_or Cdc42) (phosphorylated) [default]
   PAK1@GTP+Rac/Cdc42: PMID: 11950587 PMID: 10559936
58. re70: active_br_LIMK1 (phosphorylated) => actin_br_reorganization
59. re71: Bad [default] => Bad (phosphorylated, phosphorylated) [default]
   catalysts: Complex(Grb2_br_@EGFR._br_Y1068/1086P/PAK1_br_@GTP-Rac_br_or Cdc42) (phosphorylated) [default], active_br_PKB/Akt (phosphorylated, phosphorylated)
   active PKB/Akt: PMID: 9346240 PMID: 12829245 PMID: 15209377 PAK1@GTP+Rac/Cdc42: PMID: 11950587 PMID: 10611223
60. re72 (inhibition): Bad (phosphorylated, phosphorylated) [default] => apoptosis
   PMID: 15209377
61. re73 (transport): MLK3 => MLK3_br_@Rac1 or Cdc42
   catalyst: Complex(Cdc42/Rac/GTP)
   GTP+Rac+Cdc42: PMID: 7493928
62. re74 (transport): MEKK1 => MEKK1_br_@GTP-Rac1_br_or -Cdc42 [default]
   catalyst: Complex(Cdc42/Rac/GTP)
   GTP+Ras+Cdc42: PMID: 9305638
63. re75: MEKK1_br_@GTP-Rac1_br_or -Cdc42 [default] => MEKK1_br_@GTP-Rac1_br_or -Cdc42 (ubiquitinated) [default]
   catalyst: MEKK1_br_@GTP-Rac1_br_or -Cdc42 [default]
   MEKK1@GTR+Rac1/Cdc42: PMID: 12456688 PMID: 12049732
64. re76: MEKK1_br_@GTP-Rac1_br_or -Cdc42 (ubiquitinated) [default] => a215_degraded
   PMID: 12456688 PMID: 12049732
65. re77 (transport): MEKK4 => MEKK4_br_@GTP-Rac1_br_-Cdc42
   catalyst: Complex(Cdc42/Rac/GTP)
   GTP+Rac+Cdc42: PMID: 9305638
66. re78: MKK3 => active_br_MKK3 (phosphorylated)
   catalyst: MLK3_br_@Rac1 or Cdc42
   MKL3@GTP+Rac1/Cdc42: PMID: 9003778
67. re79: MKK6 => active_br_MKK6 (phosphorylated)
   catalyst: MLK3_br_@Rac1 or Cdc42
   MLK3@GTP+Rac/Cdc42: PMID: 9003778
68. re80: p38MAPK => active_br_p38MAPK (phosphorylated)
   catalysts: active_br_MKK6 (phosphorylated), active_br_MKK3 (phosphorylated), active_br_MKK4 (phosphorylated, phosphorylated)
   active MKK3: PMID: 8622669 active MKK4: PMID: 8622669 PMID: 9582321 active MKK6: PMID: 8622669
69. re81: MKK4 => active_br_MKK4 (phosphorylated, phosphorylated)
   catalysts: MEKK4_br_@GTP-Rac1_br_-Cdc42, MEKK1_br_@GTP-Rac1_br_or -Cdc42 [default], MLK3_br_@Rac1 or Cdc42
   MEKK4@GTP+Rac1+Cdc42: PMID: 15731347 MEKK1@GTP+Rac1/Cdc42: PMID: 12456688 PMID: 9582321 MLK3@GTP+Rac1/Cdc42: PMID: 9003778
70. re82: MKK7 => active_br_MKK7 (phosphorylated, phosphorylated)
   catalyst: MEKK1_br_@GTP-Rac1_br_or -Cdc42 [default]
   MEKK1@GTP+Rac1/Cdc42: PMID: 9305750 PMID: 9312068
71. re83: JNK [default] => JNK (phosphorylated) [default]
   catalyst: active_br_MKK4 (phosphorylated, phosphorylated)
   active MKK4: PMID: 12624093 PMID: 8622669 PMID: 11451947 PMID: 9312068
72. re84: JNK (phosphorylated) [default] => active_br_JNK (phosphorylated, phosphorylated)
   catalyst: active_br_MKK7 (phosphorylated, phosphorylated)
   active MKK7: PMID: 12624093 PMID: 9836645 PMID: 9384583 PMID: 9405446 PMID: 9312068
73. re85 (transport): Raf-1 => pl.m.Raf-1 [default]
   catalyst: Complex(GTP/Ras)
   GTP+Ras: PMID: 11023813 PMID: 14663478 PMID: 12006650 PMID: 10740269 PMID: 8503013 PMID: 12446733
74. re88: MKK1 => active_br_MKK1 (phosphorylated, phosphorylated)
   catalysts: MEKK1_br_@GTP-Rac1_br_or -Cdc42 [default], pl.m.Raf-1 (phosphorylated, phosphorylated, phosphorylated, phosphorylated) [default]
   pl.m.Raf-1: PMID: 11023813 PMID: 1322500 PMID: 1326789 PMID: 8393135 MEKK1@GTP+Rac/Cdc42: PMID: 12456688 PMID: 8385802 PMID: 7624324
75. re89: MKK2 => active_br_MKK2 (phosphorylated, phosphorylated)
   catalysts: MEKK1_br_@GTP-Rac1_br_or -Cdc42 [default], pl.m.Raf-1 (phosphorylated, phosphorylated, phosphorylated, phosphorylated) [default]
   pl.m.Raf-1: PMID: 11023813 PMID: 1322500 PMID: 1326789 PMID: 8393135 MEKK1@GTP+Rac1/Cdc42: PMID: 8385802 PMID: 7624324
76. re90: ERK1 => active_br_ERK1 (phosphorylated, phosphorylated) [default] (s163)
   catalysts: active_br_MKK1 (phosphorylated, phosphorylated), active_br_MKK2 (phosphorylated, phosphorylated)
   active MKK1/2: PMID: 8622669 PMID: 9836645 PMID: 1318193 PMID: 8393135 PMID: 1411546
77. re92: 2 active_br_ERK1 (phosphorylated, phosphorylated) [default] (s163) => active_br_ERK1 (phosphorylated, phosphorylated) [default] (s166)
   PMID: 12706116 PMID: 11546808
78. re94 (transport): active_br_ERK1 (phosphorylated, phosphorylated) [default] (s166) => nuc.ERK1 (phosphorylated, phosphorylated) [default]
   PMID: 12706116 PMID: 11546808
79. re96: RSK => RSK2 (phosphorylated, phosphorylated, phosphorylated) [default]
   catalyst: active_br_ERK1 (phosphorylated, phosphorylated) [default] (s163)
   active ERK1: PMID: 12016217 PMID: 10856237 active ERK2: PMID: 12016217 PMID: 10856237
80. re97: RSK2 (phosphorylated, phosphorylated, phosphorylated) [default] => RSK2 (phosphorylated, phosphorylated, phosphorylated, phosphorylated) [default]
   catalyst: RSK2 (phosphorylated, phosphorylated, phosphorylated) [default]
   autophosphorylation: PMID: 10428774 PMID: 10856237
81. re99: RSK2 (phosphorylated, phosphorylated, phosphorylated, phosphorylated) [default] => active_br_RSK2 (phosphorylated, phosphorylated, phosphorylated, phosphorylated, phosphorylated)
   catalyst: active_br_PDK1 (phosphorylated)
   active PDK1: PMID: 12016217 PMID: 10480933 PMID: 10856237
82. re100 (transport): active_br_RSK2 (phosphorylated, phosphorylated, phosphorylated, phosphorylated, phosphorylated) => nuc.RSK2 (phosphorylated, phosphorylated, phosphorylated, phosphorylated, phosphorylated)
83. re101: Complex(Grb2_br_@early end.EGFR_br_Y1068/1086P/active_br_SOS1) => Complex(Grb2_br_@early end.EGFR_br_Y1068/1086P/SOS1) (phosphorylated, phosphorylated)
   catalysts: active_br_ERK1 (phosphorylated, phosphorylated) [default] (s163), active_br_RSK2 (phosphorylated, phosphorylated, phosphorylated, phosphorylated, phosphorylated)
   active ERK1/2: PMID: 9242373 PMID: 7673108 PMID: 7478566 PMID: 7592690 PMID: 8621459 active RSK: PMID: 9242373
84. re102: Complex(Grb2_br_@EGFR._br_Y1068/1086P/active_br_SOS1) => Complex(Grb2_br_@EGFR._br_Y1068/1086P/SOS1) (phosphorylated, phosphorylated)
   catalysts: active_br_ERK1 (phosphorylated, phosphorylated) [default] (s163), active_br_RSK2 (phosphorylated, phosphorylated, phosphorylated, phosphorylated, phosphorylated)
   active ERK1/2: PMID: 9242373 PMID: 7673108 PMID: 7478566 PMID: 7592690 PMID: 8621459 active RSK: PMID: 9242373
85. re103: Complex(Shc_br_@EGFR._br_Y1148/1173P/Grb2/active_br_SOS1) (phosphorylated) => Complex(Shc_br_@EGFR._br_Y1148/1173P/Grb2/SOS1) (phosphorylated, phosphorylated, phosphorylated)
   catalysts: active_br_ERK1 (phosphorylated, phosphorylated) [default] (s163), active_br_RSK2 (phosphorylated, phosphorylated, phosphorylated, phosphorylated, phosphorylated)
   active ERK1/2: PMID: 9242373 PMID: 7673108 PMID: 7478566 PMID: 7592690 PMID: 8621459 active RSK: PMID: 9242373
86. re104: CREB [default] => CREB (phosphorylated) [default]
   catalyst: nuc.RSK2 (phosphorylated, phosphorylated, phosphorylated, phosphorylated, phosphorylated)
   phosphorylation: PMID: 8205620 nuc.RSK: PMID: 9528766 PMID: 9770464
87. re105 (known transition omitted): c-jun => m.c-jun
   modifiers: CREB (phosphorylated) [default], nuc.c-Jun (phosphorylated, phosphorylated) [default] (s194), AP-1_br_c-Fos+c-Jun
   CREB: PMID: 10471787 nuc.c-Jun: PMID: 10471787 AP-1: PMID: 10471787
88. re106 (known transition omitted): m.c-jun => c-Jun [default]
89. re107: c-Jun [default] => c-Jun (phosphorylated, phosphorylated) [default]
   catalyst: active_br_JNK (phosphorylated, phosphorylated)
   active JNK: PMID: 7935387 PMID: 8224842 PMID: 1749429
90. re108 (transport): c-Jun (phosphorylated, phosphorylated) [default] => nuc.c-Jun (phosphorylated, phosphorylated) [default] (s193)
91. re109: 2 nuc.c-Jun (phosphorylated, phosphorylated) [default] (s193) => nuc.c-Jun (phosphorylated, phosphorylated) [default] (s194)
   PMID: 9069263
92. re110 (known transition omitted): p53 [default] (gene) => m.p53
   modifier: nuc.c-Jun (phosphorylated, phosphorylated) [default] (s194)
   nuc.c-Jun: PMID: 10072388
93. re111: Elk-1 [default] => Elk-1 (phosphorylated, phosphorylated) [default]
   catalyst: nuc.ERK1 (phosphorylated, phosphorylated) [default]
   nuc.ERK1: PMID: 8846788 PMID: 10329725 PMID: 12706116 PMID: 8386592 PMID: 11309409 nuc.ERK2: PMID: 8846788 PMID: 10329725 PMID: 12706116 PMID: 8386592 PMID: 11309409 JNK(UV): PMID: 8846788 PMID: 11309409
94. re112: Elk-1 (phosphorylated, phosphorylated) [default] => Elk-1 [default]
   catalyst: PP2B
   PP2B: PMID: 10329725
95. re113 (known transition omitted): c-fos => m.c-fos
   modifiers: Elk-1 (phosphorylated, phosphorylated) [default], AP-1_br_c-Fos+c-Jun, CREB (phosphorylated) [default]
   AP-1: PMID: 2119495 Elk-1: PMID: 9858538 CREB: PMID: 9858538 PMID: 8205620 PMID: 9770464
96. re114 (known transition omitted): m.c-fos => c-Fos [default]
97. re115: c-Jun [default] => a274_degraded
98. re116: c-Fos [default] => a285_degraded
   PMID: 15136564
99. re117: c-Fos [default] => c-Fos (phosphorylated, phosphorylated, phosphorylated, phosphorylated, phosphorylated, phosphorylated) [default]
   catalysts: active_br_ERK1 (phosphorylated, phosphorylated) [default] (s163), active_br_JNK (phosphorylated, phosphorylated)
   active ERK1: PMID: 15136564 active ERK2: PMID: 15136564 active JNK: PMID: 15136564
100. re118: c-Fos (phosphorylated, phosphorylated, phosphorylated, phosphorylated, phosphorylated, phosphorylated) [default] => c-Fos [default]
   catalysts: PP2B, PP2A [default]
   PP2A: PMID: 15136564 PP2B: PMID: 15136564
101. re119 (transport): c-Fos (phosphorylated, phosphorylated, phosphorylated, phosphorylated, phosphorylated, phosphorylated) [default] => nuc.c-Fos (phosphorylated, phosphorylated, phosphorylated, phosphorylated, phosphorylated, phosphorylated)
102. re120 (heterodimer association): nuc.c-Fos (phosphorylated, phosphorylated, phosphorylated, phosphorylated, phosphorylated, phosphorylated) + nuc.c-Jun (phosphorylated, phosphorylated) [default] (s193) => AP-1_br_c-Fos+c-Jun
   PMID: 15136564 PMID: 15136564 PMID: 9069263
103. re121 (known transition omitted): m.p53 => p53 [default] (protein)
104. re122: p53 [default] (protein) => p53 (phosphorylated) [default]
   catalyst: active_br_p38MAPK (phosphorylated)
   active p38MAPK: PMID: 11495913 PMID: 10811125 PMID: 10581258